MNXR162628: Antimonite ireversible transport via symport periplasm

Reaction: PMF (MNXM01) [side 1] + Antimonite (MNXM1094109) [side 1] = PMF (MNXM01) [side 2] + Antimonite (MNXM1094109) [side 2]
Mass and charge balanced. Transport between compartments.

The same reaction in each source database:
- BiGG SBO3rt2pp (Antimonite ireversible transport via symport periplasm): H+ [cytosol] + Antimonite [cytosol] = H+ [periplasm] + Antimonite [periplasm]
